Increase, DNA strand breaks leads to Increase, Chromosomal aberrations
Key event relationship 1939, AOP-Wiki
Upstream event: Increase, DNA strand breaks
Downstream event: Increase, Chromosomal aberrations

Taxa (evidence): human (high), rat (high), mouse (high)
Life stages: All life stages (high)
Sex: Unspecific (high)

Part of:
- Deposition of energy leading to lung cancer (AOP 272)
- Oxidative DNA damage leading to chromosomal aberrations and mutations (AOP 296)
- Bulky DNA adducts leading to chromosomal aberrations and mutations (AOP 644)

Description:
DNA strand breaks (single and double) can arise from endogenous processes (e.g., topoisomerase reaction, excision repair, and VDJ recombination) and exogenous insults (e.g., replications stressors, ionizing radiation, and reactive oxygen species). Single strand breaks (SSBs) are generally repaired rapidly without error. However, multiple SSBs in close proximity to each other and interference of replication by unrepaired SSBs can lead to double strand breaks (DSB). DSB are more difficult to repair and are more toxic than SSB (Kuzminov, 2001). DSBs may lead to chromosomal breakages that may permanently alter the structure of chromosomes (i.e., chromosomal aberrations) and cause loss of DNA segments.

Biological plausibility:
DNA strand breaks are a necessity for chromosomal aberrations to occur. However, not all strand breaks lead to clastogenic events as most of them is repaired rapidly by a variety of different repair mechanisms. DNA DSBs are the critical damage because they lead to chromosome breakage. It is well-understood that unrepaired DSBs can lead to chromosomal aberrations. Studies have demonstrated DSBs leading to irreversible structural damage; for example, treatment of cultured cells with replication stress-inducing agents such as hydroxyurea induced micronuclei that are positive for gamma-H2AX, a marker of DSBs (Xu et al., 2010). The link between DSBs and the importance of DSB repair processes, such as non-homologous end joining (NHEJ) and homologous recombination (HR), in preventing chromosomal aberrations/genomic instability is extensively discussed in literature and many reviews are available (van Gent et al., 2001; Ferguson and Alt, 2001; Hoeijmakers, 2001; Iliakis et al., 2004; Povirk, 2006; Weinstock et al., 2006; Natarajan and Palitti, 2008; Lieber et al., 2010; Mehta and Haber, 2014; Ceccaldi et al., 2016; Chang et al., 2017; Sishc and Davis, 2017; Brunet and Jasin, 2018).
In addition, attempted repair of DSBs can lead to chromosomal aberrations such as translocations; NHEJ is a recognized source of oncogenic translocations in human cancers (Ferguson and Alt, 2001; Weinstock et al., 2006; Byrne et al., 2014; Brunet and Jasin, 2018), and a contributor to the carcinogenic process (Hoeijmakers, 2001; Sishc and Davis, 2017). Other types of chromosomal aberrations can serve as indicators of genomic instability that can contribute to a variety of adverse health effects including neurodegeneration (Madabhushi et al., 2014).

Empirical evidence:
In vitro studies demonstrating dose and temporal concordance
- In the 2009 and 2011 studies by Platel et al. TK6 cells were exposed to bleomycin and glucose oxidase (H2O2-generating enzyme) for 1 hour at increasing concentrations (Platel et al., 2009; Platel et al., 2011).
- Concentration-dependent increase in DNA strand breaks was measured using the alkaline comet assay 1 hr post-exposure
- First statistically significant concentration: bleomycin: 0.5 µM; GOx: 1.08x10-5 units/mL
- NOEL could not be defined, indicating that there was response at every tested concentration.
- MN frequency was measured 23 hours post exposure; concentration-dependent increase in MN frequency was observed and NOEL was identified.
- NOEL: bleomycin: 0.023 µM; GOx: 1.78x10-5 units/mL
- All concentrations above the NOEL induced significant increases in MN frequency.
- Thus, the data demonstrate temporal concordance for both stressors; lack of concordance in the concentration at which response for bleomycin occurs is likely due to differences in detection sensitivities between these assays.
- Strand breaks and chromosomal breakage were measured in V79 cells with the comet assay and the MN test after exposure to hyperbaric oxygen at 3 bar for different periods of time (Rothfuss et al., 1999).
- Stand breaks were observed in the comet assay after treatment of 3 bar hyperbaric oxygen starting at treatment times of 30 mins. The effect increased constantly up to 180 min.
- The MN frequency was measured 20 h post treatment and showed increasing numbers of MN starting at treatment times of 30 mins, being clearly increased at treatment times of 60 min up to 180 min.
- These data demonstrate both dose- and temporal concordance in DNA strand breaks observed by comet assay and MN frequency.
- Lymphoblastoid cell lines were investigated with the comet assay and the MN test using gamma irradiation of 1 and 2 Gy (Trenz et al., 2003). Pulsed field gel electrophoresis was used additionally to investigate the occurrence of strand breaks (Trenz et al., 2005).
- Strand breaks were shown in the comet assay in all cell lines tested, immediately after treatment with 1 and 2 Gy.
- 40 h post treatment the cell lines were prepared for MN analysis: an increase in MN frequency was shown in all cell lines after treatment with 1 and 2 Gy.
- Thus, the data demonstrate both temporal and dose concordance.
- Watters et al. (2009) treated mouse embryonic fibroblasts (MEFs) with bleomycin for 4 hours and conducted comparative investigations using the H2AX assay, the comet assay and the MN test (Watters et al., 2009).
- The occurrence of DNA DSB was shown with the gamma-H2AX assay immediately following exposure. The number of foci increased up to 0.1 µg/ml; however, it was not statistically significant until 1 µg/ml and above.
- The comet assay showed a continuous increase in tail moment immediately following exposure, showing more than 2-fold increase at 10 µg/ml, but did not reach statistical significance.
- Significant increases in MN frequency was observed 26h post exposure (~1.5 cycles) at concentrations of 0.1µg/ml and above.
- These data support temporal concordance; lack of concordance in the dose at which the endpoints reach statistical significance is likely the rest of different sensitivities of these assays.
- Using bleomycin as a stressor, Kawaguchi et al. monitored DNA strand breaks in TK6 human lymphoblastoid cells with the comet assay/modified comet assay using DNA repair inhibitors and monitored clastogenic events with the MN test after a treatment period of 2h (Kawaguchi et al., 2010).
- In the regular alkaline comet assay an increase in DNA strand breaks was observed immediately following the 2h exposure, reaching significance at 12.5 µg/mL, and in the modified AraC/HU version at 6.25 µg/ml.
- A statistically significant increase in MN frequency was observed 24 h after treatment at 5 µg/mL.
- This provides support for temporal-concordance and the lack of dose-concordance is consistent with the increased sensitivity of the MN assay relative to the comet assay.
- Wild type and N-methylpurine DNA glycosylase (MPG)-deficient (Mpg-/-) Mouse embryonic fibroblasts (MEFs) were treated with increasing concentrations of methyl methane sulfonate (MMS) (0.5, 1, 1.5, 2.5 mM) for 1 hour (Ensminger et al., 2014).
- DSBs were measured as the number of γH2AX foci immediately following the exposure.
- There was a concentration-dependent increase in DSBs in wild type MEFs, and the increase was significantly larger in wild type compared to Mpg-/- cells at every concentration.
- Chromosomal aberrations (breaks and translocations) were monitored in metaphase spreads 24h following 1h 1 mM MMS treatment.
- At 1 mM MMS, the amount of chromatid breaks and translocations was significantly larger in wild type cells, compared to Mpg-/- cells, concordant with the observations in DSBs.
- The results support that increases in DSBs lead to increases in chromosomal aberrations.
- Dertinger et al. (2019) exposed TK6 cells to 34 diverse genotoxic chemicals over a range of concentrations for 24 hrs (Dertinger et al., 2019). At 4 and 24 hr time points cell aliquots were evaluated with the MultiFlow assay, which includes the gH2AX biomarker. At the 24 hr time point, remaining cells were evaluated with the in vitro MicroFlow assay, which includes %MN measurements.
- Benchmark dose analyses were conducted to estimate Point of Departure values for MN and gamma-H2AX responses.
- In vitro MN and gamma-H2AX BMD confidence intervals for 18 clastogens were graphed on cross system plots. Good correlations were observed for 24 hr MN and 24 hr gamma-H2AX (shown), as well as 24 hr MN and 4 hr gamma-H2AX (not shown).
- Thus, the data demonstrate both temporal and dose concordance for these endpoints.
- Isolated lymphocytes and whole blood samples taken from four healthy, adult males were exposed to gamma-ray radiation at 20 cGy/minute at doses ranging from 0 – 50 cGy. Immediately following irradiation, DNA strand breaks were assessed using the comet assay and chromosomal aberrations were examined by cytogenetic analysis (Sudprasert et al., 2006).
- In irradiated lymphocytes, there were dose-dependent increases in the number of DNA strand breaks, with significant increases in strand breaks evident from 5 – 50 cGy doses.
- Irradiated whole blood samples showed significantly increased strand breaks by 10 cGy, but this level stayed relatively stable from 10 - 50 cGy.
- Analysis of chromosomal aberrations in irradiated whole blood samples indicated dose-dependent increases in deletions and dicentric chromosomes across 50 cGy, with more deletions detected than dicentrics. All doses (5 – 50 cGy) showed significantly more aberrations than unirradiated controls.
- The results of this study support dose concordance and are suggestive of time concordance.
- In a study by Chernikova et al. 1999, PL61 cells were exposed to radiation sensitizer/DNA repair inhibitor wortmannin prior to gamma-ray irradiation, and then analyzed for DSBs and micronuclei (indicative of chromosomal aberrations) (Chernikova et al., 1999).
- DSB experiments were performed with cells treated with 25 µM of wortmannin + radiation, and with cells exposed only to radiation. In both cases, there was a linear, dose-dependent increase in the number of DSBs across radiation doses ranging from 0 – 60 Gy, as measured by the FAR assay. Wortmannin treatment did not affect the number of DSBs that were formed.
- In terms of DNA repair, however, cells irradiated with 45 Gy of gamma-rays showed a dose-dependent decline in the percentage of DNA repair with increasing wortmannin concentrations from 0 – 25 µM.
- Furthermore, cells treated with wortmannin + 2 Gy of radiation demonstrated a dose-dependent increase in the number of micronuclei from 0 – 25 µM of wortmannin.
- Overall, the results of this study suggest that as the number of DSBs increase and repair processes are inhibited, there is a corresponding increase in the number of chromosomal aberrations. Thus the data demonstrate dose concordance and essentiality.
- Iliakis, et al. (2019) studied the relationship between DSB damage and chromosomal aberrations using an experimental model that mimics the clustered DNA DSB damage induced by high linear energy transfer (LET) radiation (Iliakis et al., 2019). Chinese hamster ovary cells and human retinal epithelial cells were engineered to carry I-SceI meganuclease recognition sites at specific locations in order to generate specific DSB clustered damage. Cells were then transfected with plasmids expressing I-SceI to induce the DNA breakages. Twelve hours or 24 hours post-transfection, cells were analyzed by immunofluorescence microscopy for DSBs, and by cytogenetic analysis for chromosome translocations.
- DSBs were increased in all cells transfected with the endonuclease relative to cells from the same cell lines that underwent a mock transfection.
- Chromosomal translocations were also elevated in cell lines transfected with an endonuclease, with increasing chromosomal translocations found in cells with increasing DSB cluster damage.
- This study shows an association between DSB cluster damage and chromosomal translocation incidence.
In vivo studies
- Sprague-Dawley rats were dosed with different genotoxic compounds at select concentrations (methotrexate, cisplatin, chlorambucil, and cyclophosphamide) and blood samples were collected at different time points following the dosing (6, 12, 24, 36, 48, 72, and 96 hours post dosing) (Mughal et al., 2010).
- Peripheral blood lymphocytes were isolated for comet assay and peripheral blood erythrocytes were used to measure MN at each time point.
- Different comet assay parameters such as tail length, moment, olive tail moment, and % tail DNA were compared to MN frequency
- All comet assay parameters had a positive correlation to MN frequency demonstrated in all chemical treatments.
- DNA tail length and % tail DNA showed visible increases in strand breaks at early time points (6 and 12h), while the increase in MN frequency was not observed until after 12-24 h.
- This early response at 6 h was not observed in tail moment or olive tail moment; these two paramenters did not show as strong of a response as tail length and % tail DNA to all four chemical treatments.
- The results suggest temporal concordance in strand breaks measured by comet assay and induction of MN, where strand breaks are observed earlier than MN.
- C57BL/6 mice were irradiated with increasing doses of X-rays (1.1, 2.2, 4.4 Gy) at rate of 1.03 Gy/min (acute high dose) and 0.31 cGy/min (low dose rate). Lymphocytes were isolated and collected 24h and 7 days from the start of irradiation (different mice were used for each time point) (Turner et al., 2015).
- γH2AX measured at 24h showed a dose-dependent increase in DSBs in both acute and low dose rate exposed mice.
- The level of DSBs due to the acute dose treatment was significantly higher than due to the low dose rate treatment at 1.1 and 2.2 Gy.
- MN frequency was also measured 24h and 7 days post exposure;
- At both time points and in both treatment groups, MN frequency increased with dose from 1.1 and 2.2 Gy. However, there was no further increase at 4.4 Gy
- There was no statistical difference in the two treatment groups
Overall, the above data demonstrate that when strand breaks occur there is an increase in MN frequency, which is indicative of chromosomal aberrations. There is a clear temporal-concordance but dose-concordance is not always consistent due to differences in assay sensitivity.

Uncertainties and inconsistencies:
As described above, statistically significant increases in MN occur, in some cases, at lower concentrations than strand breaks measured with the comet assay (Platel et al., 2001; Watters et al., 2009; Kawaguchi et al., 2010). The two assays measure different endpoints at different time points; the MN test may appear to be more sensitive than the comet assay but it is difficult to directly compare these two assays.
Mughal et al. (2010) study compared different parameters of comet assay (tail moment, length, and % tail DNA) to MN frequency. Depending on the parameter, the observation of increase in strand breaks varied. For example, % tail DNA would show a visible increase in strand breaks at one concentration; however, no change would be observed in the tail moment calculated using the same data. Use of different parameters in presenting comet assay data may add subjectivity to the results that are reported in certain papers.
Rossner Jr. et al. exposed human embryonic lung fibroblasts (HEL12469) to 1, 10, and 25 µM of benzo[a]pyrene (B[a]P) for 24 hours and measured DSB (γH2AX immunodetection by Western blotting) and translocations (by fluorescence in situ hybridization of chromosomes 1, 2, 4, 5, 7, 17) (Rossner Jr. et al., 2014).
- Increases in γH2AX were observed only at 25 µM B[a]P (~2.5 fold increase) after the 24h exposure.
- Translocations were quantified and expressed as the genomic frequency of translocations per 100 cells (FG/100)
- All concentrations of B[a]P induced an elevated frequency of translocations compared to the DMSO control (DMSO: ~0.19/100; 1 µM: ~0.53/100 cells; 10 µM: ~0.33/100; 25 µM: ~0.39/100)
In this study, the increase in translocations was detected at concentrations that did not induce an increase in γH2AX signal. This observation of the discordant relationship between γH2AX and translocations may be due to the differences in assay sensitivity. In addition, immunodetection by Western blotting cannot precisely measure small changes in protein content.

Quantitative understanding:
As with the regularly used alkaline comet assay a variety of DNA damage is detected – SSBs, DSBs, alkaline labile sites, as well as sites of DNA repair; thus, a quantitative understanding for specific types of damage is rather difficult. There exists the possibility to quantify the amount of DNA breaks by comparing the induced damage with Gy equivalents (Collins et al., 2008), however, this is not the standard. DSBs can be measured more specific with the neutral version of the Comet assay, however, this version is not that regularly used. As reviewed in Takahashi et al, 2005 the efficiency of DSB detection measured with the PFGE, the neutral Comet assay and the DNA elution assay has a lower detection limit of 100 DSB per cell (Collins et al., 2008). In contrast to this, each Gamma-H2AX focus seems to represent a DNA DSB in vivo (Rogakou et al., 1999).

Taxonomic applicability:
DNA strand breaks and subsequent chromosomal aberrations can occur in any eukaryotic and prokaryotic cell.

References:
Brunet, E. & M. Jasin (2018), "Induction of chromosomal translocations with CRISPR-Cas9 and other nucleases: Understanding the repair mechanisms that give rise to translocations.", Adv. Exp. Med. Biol. 1044:15-25.
Byrne, M. et al. (2014), "Mechanisms of oncogenic chromosomal translocations.", Ann. N.Y. Acad. Sci., 1310:89-97.
Ceccaldi, R., B. Rondinelli & A.D. D'Andrea (2016), "Repair Pathway Choices and Consequences at the Double-Strand Break.", Trends Cell Biol. 26(1):52-64.
Chang, H. et al. (2017), "Non-homologous DNA end joining and alternative pathways to double‑strand break repair.", Nature Rev. Mol. Cell. Biol., 18:495-506.
Chernikova, S.B., R.L. Wells & M. Elkind (1999), "Wortmannin Sensitizes Mammalian Cells to Radiation by Inhibiting the DNA-Dependent Protein Kinase-Mediated Rejoining of Double-Strand Breaks.", Radiat. Res., 151:159-166.
Collins, A.R. et al. (2008), "The comet assay: topical issues.", Mutagenesis, 23:143-151.
Dertinger, S.D. et al. (2019), "Predictions of genotoxic potential, mode of action, molecular targets, and potency via a tiered multiflow® assay data analysis strategy.", Environ. Mol. Mutagen., 60(6):513-533
Ensminger, M. et al. (2014), "DNA breaks and chromosomal aberrations arise when replication meets base excision repair.", J. Cell Biol., 206:29.
Ferguson, D.O. & F.W. Alt (2001), "DNA double strand break repair and chromosomal translocation: Lessons from animal models.", Oncogene 20(40):5572–5579.
Hoeijmakers, J.H. (2001), "Genome maintenance mechanisms for preventing cancer.", Nature, 411:366-374.
Iliakis, G. et al. (2019), "Defined Biological Models of High-LET Radiation Lesions.", Radiat. Protect Dosimet., 183:60-68.
Iliakis, G. et al. (2004), "Mechanisms of DNA double strand break repair and chromosome aberration formation.", Cytogenet. Genome Res. 104:14-20.
Kawaguchi, S. et al. (2010), "Is the comet assay a sensitive procedure for detecting genotoxicity?.", J. Nucleic Acids, 2010:541050.
Kuzminov, A. (2001), "Single-strand interruptions in replicating chromosomes cause double-strand breaks.", Proc. Natl. Acad. Sci. USA 95:8241-8246.
Lieber, M. et al. (2010), "Nonhomologous DNA End Joining (NHEJ) and Chromosomal Translocations in Humans.", Subcell Biochem., 50:279-296.
Madabhushi, R., Pan, L., Tsai, L. (2014) "DNA damage and its links to neurodegeneration.", Neuron, 83(2):266-282. doi: 10.1016/j.neuron.2014.06.034.
Mehta, A. & J. Haber (2014), "Sources of DNA Double-Strand Breaks and Models of Recombinational DNA Repair.", Cold Spring Harb. Perspect Biol., 6:a016428.
Mughal, A. et al. (2010), "Micronucleus and comet assay in the peripheral blood of juvenile rat: Establishment of assay feasibility, time of sampling and the induction of DNA damage.", Mutat. Res. Gen. Tox. En., 700:86-94.
Natarajan, A.T & F. Palitti (2008), "DNA repair and chromosomal alterations.", Mutat. Res., 657:3-7.
Platel, A. et al. (2011), "Study of oxidative DNA damage in TK6 human lymphoblastoid cells by use of the thymidine kinase gene-mutation assay and the in vitro modified comet assay: Determination of No-Observed-Genotoxic-Effect-Levels.", Mutat. Res., 726:151-159.
Platel, A. et al. (2009), "Study of oxidative DNA damage in TK6 human lymphoblastoid cells by use of the in vitro micronucleus test: Determination of No-Observed-Effect Levels.", Mutat. Res., 678:30-37.
Povirk, L. (2006), "Biochemical mechanisms of chromosomal translocations resulting from DNA double-strand breaks.", DNA Repair 5:1199-1212.
Rogakou, E.P. et al. (1999), "Megabase chromatin domains involved in DNA double-strand breaks in vivo.", J. Cell Biol., 146:905-916.
Rossner, Jr. P et al. (2014), "Nonhomologous DNA end joining and chromosome aberrations in human embryonic lung fibroblasts treated with environmental pollutants.", Mutat. Res., 763-764:28-38.
Rothfuss, A. et al. (1999), "Evaluation of mutagenic effects of hyperbaric oxygen (HBO) in vitro.", Environ. Mol. Mutagen., 34:291-296.
Sishc, B.J. & A.J. Davis (2017), "The Role of the Core Non-Homologous End Joining Factors in Carcinogenesis and Cancer.", Cancers (Basel), 9(7): pii E82.
Sudprasert, W., P. Navasumrit & M. Ruchirawat (2006), "Effects of low-dose gamma radiation on DNA damage, chromosomal aberration and expression of repair genes in human blood cells.", Int. J. Hyg. Environ.-Health, 206:503-511.
Trenz, K., J. Landgraf & G. Speit (2003), "Mutagen sensitivity of human lymphoblastoid cells with a BRCA1 mutation.", Breast Cancer Res. Treat., 78:69-79.
Trenz, K., P. Schutz & G. Speit (2005), "Radiosensitivity of lymphoblastoid cell lines with a heterozygous BRCA1 mutation is not detected by the comet assay and pulsed field gel electrophoresis.", Mutagenesis, 20:131-137.
Turner, H.C. et al. (2015), "Effect of Dose Rate on Residual c-H2AX Levels and Frequency of Micronuclei in X-Irradiated Mouse Lymphocytes.", Radiat. Res., 183:315-324.
van Gent, D., J.H. Hoeijmakers & R. Kanaar (2001), "Chromosomal Stability and the DNA Double-Stranded Break Connection.", Nature 2:196-206.
Watters, G.P. et al. (2009), "H2AX phosphorylation as a genotoxicity endpoint.", Mutat. Res., 670:50-58.
Weinstock, D. et al. (2006), "Modeling oncogenic translocations: Distinct roles for double-strand break repair pathways in translocation formation in mammalian cells.", DNA Repair 5:1065-1074.
Xu, B. et al. (2010), "Replication Stress Induces Micronuclei Comprising of Aggregated DNA Double-Strand Breaks.", PLoS One, 6:e18618.